5 reactions in ModelSEED biochemistry, ordered through shared intermediates.

1. Squalene 2,3-oxide => Thalianol
  (S)-2,3-epoxysqualene mutase (cyclizing, thalianol-forming), rxn16555; EC 5.4.99.31
2. O2 + Thalianol + NADH-P-OR-NOP <=> H2O + NAD-P-OR-NOP + Thalian-diols
  RXN-9631.c, rxn25714; EC 1.14.13.-
3. O2 + H+ + NADH-P-OR-NOP + Thalian-diols <=> 2 H2O + Desaturated-Thalian-diols + NAD-P-OR-NOP
  RXN-9637.c, rxn25723; EC 1.14.21.-
4. O2 + Reduced flavin + Thalianol <=> H2O + H+ + Flavin + 7beta-hydroxythalianol
  unnamed reaction, rxn40955
5. O2 + Reduced flavin + 7beta-hydroxythalianol <=> 2 H2O + H+ + Flavin + desaturated 7beta-hydroxythalianol
  unnamed reaction, rxn47902

These steps belong to the MetaCyc pathway thalianol and derivatives biosynthesis.
Classes: Triterpenoid Biosynthesis; Terpenoid Biosynthesis; Secondary Metabolite Biosynthesis